# Virginiamycin M1
KEGG compound C11299
Also called: Mikamycin A; Pristinamycin IIA; Streptogramin A

[Properties]
  Formula: C28H35N3O7
  Exact mass: 525.2475
  Mol weight: 525.59

[Cross-references]
  CAS: 21411-53-0
  PubChem: 13474
  ChEBI: 9997
  PDB-CCD: VIR[PDBj]
  J-GLOBAL: J136.083C
